A KEGG ortholog group

Functional classification
KEGG Orthology (KO) > Brite Hierarchies > Protein families: genetic information processing > Messenger RNA biogenesis
Messenger RNA biogenesis > Eukaryotic type > mRNA surveillance and transport factors > Transport factors > Other transport factors

Name of this ortholog: RNA annealing protein YRA2
KEGG ortholog K23799
Symbol: YRA2

Genes in model organisms
Saccharomyces cerevisiae (budding yeast): YRA2

Cross-references
COG: COG0724
TC: 3.A.22.1.1

References
Tzermia M et al. The complete sequencing of a 24.6 kb segment of yeast chromosome XI identified the known loci URA1, SAC1 and TRP3, and revealed 6 new open reading frames including homologues to the threonine dehydratases, membrane transporters, hydantoinases and the phospholipase A2-activating protein. Yeast 10:663-79 (1994) PMID:7941750
